One subsystem of iECABU_c1320, a genome-scale metabolic model of Escherichia coli ABU 83972: 384 reactions.

Boundary reactions, extracellular space, leaves the system: Guanosine 3 phosphate; 3-hydroxycinnamic acid; 3-Hydroxypropanoate; 3-(3-hydroxy-phenyl)propionate; 3 CMP; Acetate; 4-Aminobutanoate; 4-Hydroxyphenylacetaldehyde; 5-Dehydro-D-gluconate; 5-Methylthio-D-ribose; L-alanine-D-glutamate; L-alanine-D-glutamate-meso-2,6-diaminoheptanedioate; L-alanine-D-glutamate-meso-2,6-diaminoheptanedioate-D-alanine; L-alanine-L-glutamate; 3 UMP; N-Acetyl-D-glucosamine; Acetaldehyde; N-Acetyl-D-galactosamine 1-phosphate; Acetoacetate; N-Acetyl-D-galactosamine; 4-Amino-4-deoxy-L-arabinose modified core oligosaccharide lipid A; N-Acetyl-D-glucosamine 1-phosphate; N-Acetyl-D-mannosamine; N-Acetylmuramate; N-Acetylneuraminate; L-Alanine; Adenosine; Silver; 2-Oxoglutarate; Beta-Alanine; O-Acetyl-L-serine; Adenine; Adenosylcobalamin; Agmatine; D-Alanine; D-Alanyl-D-alanine; D-Allose; AMP; Allantoin; Arbutin; N-Acetyl-D-glucosamine(anhydrous)N-Acetylmuramic acid; L-Arabinose; Aerobactin; L-Arginine; L-Ascorbate; L-Asparagine; Arsenite; L-Aspartate; Biotin; Butyrate (n-C4:0); Butanesulfonate; Cobinamide; Aerobactin minus Fe3; Cadmium; Cys Gly; (S)-Propane-1,2-diol; (R)-Propane-1,2-diol; 2',3'-Cyclic GMP; 1,4-alpha-D-glucan; 2',3'-Cyclic AMP; 2',3'-Cyclic CMP; 2-Dehydro-3-deoxy-D-gluconate; 1,5-Diaminopentane; 2',3'-Cyclic UMP; 3,4-Dihydroxyphenylacetaldehyde; 2,3-diaminopropionate; 3 AMP; Choline; Meso-2,6-Diaminoheptanedioate; N,N'-diacetylchitobiose; Citrate; Nitrous oxide; Chloramphenicol; CMP; D-Glucosamine; D-Glucosamine 6-phosphate; Gamma-butyrobetaine; GDP; D-Gluconate; Core oligosaccharide lipid A; Core oligosaccharide lipid A diphosphate; D-Glucarate; D-Glucuronate; Coprogen; Nicotinate; D-Glucuronate 1-phosphate; L-Glutamine; L-Glutamate; Coprogen unloaded (no Fe(III)); L-Carnitine; D-Carnitine; Glycine; D-Glyceraldehyde; Glycine betaine; Glycerol; (R)-Glycerate; Cytosine; Cu+; Hydrogen cyanide; Glycerol 2-phosphate; Cyanate; NMN; D-Cysteine; L-Cysteine; Glycerol 3-phosphate; Glycolate; GMP; Guanosine; Cytidine; Nitric oxide; Deoxyadenosine; Oxidized glutathione; DAMP; Reduced glutathione; Nitrite; GTP; Decanoate (n-C10:0); DCMP; Guanine; Nitrate; Hydrogen; Deoxycytidine; Dodecanoate (n-C12:0); Novobiocin; DGMP; Hydrogen peroxide; Hydrogen sulfide; Deoxyguanosine; Dihydroxyacetone; Hepta-acylated core oligosaccharide lipid A (E. coli); Hepta-acylated KDO(2)-lipid (A); Hexadecanoate (n-C16:0); Hexadecenoate (n-C16:1); DIMP C10H12N4O7P; Deoxyinosine; Mercury charged 2; Dimethyl sulfide; (O16 antigen)x4 core oligosaccharide lipid A; Dimethyl sulfoxide; L-Histidine; L-Homoserine; Dopamine; Hexanoate (n-C6:0); Hypoxanthine; Doxorubicin; DTMP; DUMP; L-Idonate; Superoxide anion; L-Isoleucine.

Boundary reactions, extracellular space, leaves the system: IMP; Deoxyuridine; (enterobacterial common antigen)x4 core oligosaccharide lipid A; Phosphoethanolamine KDO(2)-lipid (A); Indole; Octadecanoate (n-C18:0); Myo-Inositol; Inosine; Isethionic acid; Enterochelin; Ethanolamine; Ethanesulfonate; KDO(2)-lipid IV(A); D-Lactate; Ethanol; D-Fructose 6-phosphate; Formaldehyde; L-Lactate; Octadecenoate (n-C18:1); Lactose; L-Leucine; KDO(2)-lipid (A); Fe(III)dicitrate; Ferric 2,3-dihydroxybenzoylserine; Fe(III)hydroxamate; Cold adapted KDO(2)-lipid (A); Fe(III)hydoxamate, unloaded; Lipoate; Octanoate (n-C8:0); L-Lysine; Ferrichrome; Ferrichrome minus Fe(III); L-Lyxose; Ornithine; D-Malate; Fe-enterobactin; Generic ferrioxamine-Fe-III; L-Malate; Ferroxamine minus Fe(3); Orotate; Formate; Maltose; Maltohexaose; D-Fructose; Phenylacetaldehyde; Fructoselysine; Maltopentaose; Maltotriose; D-Fructuronate; L-Fucose; Fumarate; Fusidic acid; D-Glucose 1-phosphate; Maltotetraose; D-Mannose; D-Mannose 6-phosphate; 2(alpha-D-Mannosyl)-D-glycerate; Sn-Glycero-3-phosphocholine; Sn-Glycero-3-phosphoethanolamine; Melibiose; Phenethylamine; Methanol; Glycerophosphoglycerol; Sn-Glycero-3-phospho-1-inositol; D-Methionine; L-Methionine; Glycerophosphoserine; L-Phenylalanine; D-Glucose 6-phosphate; L-methionine-R-sulfoxide; D-Galactose; L-Methionine Sulfoxide; Protoheme; Minocycline; Myo-Inositol hexakisphosphate; Beta D-Galactose; Alpha-D-Galactose 1-phosphate; D-Galactarate; S-Methyl-L-methionine; D-Mannitol; D-Galactonate; L-Galactonate; Methanesulfonate; Galactitol; D-Galacturonate; (R)-Pantothenate; UMP; Uracil; Propionate (n-C3:0); Urea; Uridine; L-Valine; Xanthine; Propanal; Xanthosine 5'-phosphate; Xanthosine; Phenylpropanoate; D-Xylose; Phosphonate; L-Xylulose; L-Proline; L-Prolinylglycine; Psicoselysine; O-Phospho-L-serine; Putrescine; Pyridoxamine; Pyridoxal; Pyridoxine; Pyruvate; Quinate; Alpha-D-Ribose 5-phosphate; Rifampin; D-Ribose; L-Rhamnose; D-Sorbitol; D-Serine; L-Serine; Shikimate; Sulfur dioxide; Sulfite; Spermidine; Succinate; Sucrose; Sulfoacetate; D-tartrate; L-tartrate; Taurine; Thiocyanate; Thiamin; L-Threonine; L-Threonine O-3-phosphate; Thymine; Thymidine; Trimethylamine; Trimethylamine N-oxide; Trehalose; L-Tryptophan; Thiosulfate; Tetradecanoate (n-C14:0); Tetradecenoate (n-C14:1); Tetracycline; Tyramine; L-Tyrosine; Phosphotyrosine; UDP-N-acetyl-D-glucosamine; UDP-N-acetyl-D-galactosamine; UDPglucose; UDPgalactose; UDP-D-glucuronate; Ferrioxamine-E-fe.

Boundary reactions, extracellular space, leaves the system: Ferrioxamine-E; Phosphoenolpyruvate; 2-3-dihydroxybenzoylserine trimer; Tetrathionate; Salmochelin-S4; D-Tagatose; Oxaloacetate; Salmochelin-S2-Fe-III; L Cystine; 4-Hydroxyphenylacetate; 4-Aminobenzoate; 2-3-dihydroxybenzoylserine trimer-Fe-III; Deoxyribose; Ferrioxamine-B-fe; Salmochelin-S4-Fe-III; D-Glycerate 2-phosphate; Cis-Aconitate; Formamide; Membrane LPS mixture; Salmochelin-SX; 2-Aminoethylphosphonate; Ferrioxamine-B; Tricarballylate; Trithionate; Isocitrate; 4-Hydroxy-L-threonine; Salmochelin-S2; O-antigen-x20-core-oligosaccharide-lipid-A; Residual-atoms-of-reaction-DMBZIDSYN; N Ribosylnicotinamide; Aminoimidazole-riboside; 1-deoxy-D-xylulose; 3-Phospho-D-glycerate; Iron; Undecaprenyl diphosphate galactose-rhamnose-mannose-abequose; KO-KDO-LIPID A; Ferrioxamine-G-fe; Undecaprenyl diphosphate galactose-rhamnose-mannose-abequose-acetyl; L-gulonate; 3 Hydroxyphenylacetic acid; Ferrioxamine-G; O6 antigen x4 core oligosaccharide lipid A; Diacetyl C4H6O2; R R 2 3 Butanediol C4H10O2; 1,3-Propanediol; Ribitol; Cellobiose; Benzoate; D-Arabitol; 3 Nitrotyramine; 6 Aminopenicillanic acid; 4 Hydroxyphenylacetic acid; Penicillin G; Phenylacetic acid; Salicin; D Galactosamine; Raffinose; D Arabinose.

Boundary reactions, extracellular space, both ways: Calcium; Cob(I)alamin; Chloride; CO2; Co2+; D-Glucose; Sodium; Ammonium; Nickel; Copper; H+; H2O; O2; Potassium; Fe2+; Iron (Fe3+); Magnesium; Phosphate; Manganese; Molybdate; Zinc; Selenate; Selenite; Sulfate; Tungstate.

Boundary reactions, extracellular space, closed by default: Chitobiose.

Subsystem: Extracellular exchange